NrCAM interactions

Organism: Homo sapiens
Source: Reactome R-HSA-447038

The NgCAM-related cell adhesion molecule (NrCAM) is member of the L1 family involved in the eye development and node of Ranvier. Like all the other members of L1 family NrCAM also has the ability to bind to ankyrins. The last C-terminal amino acids of NrCAM form a PDZ-binding motif and can interact with SAP (synapse-associated protein) 102 and SAP97. Member of the GPI-anchored TAG-1/axonin-1 have been shown to interact with NrCAM. NrCAM also binds the Sema3B receptor NP-2 to mediate repulsive axon guidance.
PMID: 10662501, 16202709, 19356150

Parent pathway: L1CAM interactions

Steps (the source gives no order):

Step 1. NrCAM binds synapse-associated proteins
Equation: NrCAM + PSD-95 family => NrCAM:SAP members
Compartment: plasma membrane
NrCAM is the only mammalian L1CAM family member containing a consensus PDZ binding motif. NrCAM interacts with the PDZ domain containing proteins SAP-102, SAP-95 and SAP-97 and recruits them to the cell membrane. These SAP family members are colocalized with NrCAM in photoreceptor cells of the mammalian retina.
Where:
  PSD-95 family = any of DLG1, DLG4, DLG3
  NrCAM:SAP members = complex of NrCAM, PSD-95 family
PMID: 16882004

Step 2. NrCAM binds Ankyrin-G
Equation: ANK1 [cytosol] + NrCAM [plasma membrane] => NrCAM:Ankyrin-G [plasma membrane]
NrCAM is expressed specifically at node of ranvier where it interacts with the cytoskeletal adaptor protein ankyrin-G with the conserved motif F1272IGQY.
Where:
  NrCAM:Ankyrin-G = complex of ANK1, NrCAM

Step 3. NrCAM binds Neuropilin-2
Equation: NrCAM + NRP2 => NRP2:NrCAM
Compartment: plasma membrane
NrCAM associates with NP2 and is required for Sema3B- and Sema3F-induced attractive and repulsive responses.
Where:
  NRP2:NrCAM = complex of NrCAM, NRP2
PMID: 16202709

Step 4. NrCAM binds axonin-1
Equation: NrCAM + CNTN2 => NrCAM:Axonin-1
Compartment: plasma membrane
Axonin-1 expressed on the commissural axons interacts in trans with NrCAM expressed on floor plate. This interaction is required for commissural axons to enter the floor plate and cross the midline.
Where:
  NrCAM:Axonin-1 = complex of CNTN2, NrCAM

Participating genes (7): ANK1, CNTN2, DLG1, DLG3, DLG4, NRCAM, NRP2